A KEGG ortholog group

## Pathways
  Tight junction (map04530)

## Functional classification
  KEGG Orthology (KO) > Brite Hierarchies > Protein families: signaling and cellular processes > Domain-containing proteins not elsewhere classified
  Domain-containing proteins not elsewhere classified > PDZ domain-containing proteins > MAGUK family proteins

This ortholog is MAGUK p55 subfamily member 4.
KEGG ortholog K21109
Symbol: MPP4

## Genes in model organisms
  Homo sapiens (human): MPP4
  Mus musculus (house mouse): Mpp4
  Rattus norvegicus (rat): Mpp4
  Danio rerio (zebrafish): mpp4b, mpp4a, 556594

## References
  Stohr H and Weber BH. Cloning and characterization of the human retina-specific gene MPP4, a novel member of the p55 subfamily of MAGUK proteins. Genomics 74:377-84 (2001) doi:10.1006/geno.2001.6559
